Pathway figure: Not Only Immune Escape—The Confusing Role of the TRP Metabolic Pathway in Carcinogenesis
Paper: Not Only Immune Escape—The Confusing Role of the TRP Metabolic Pathway in Carcinogenesis. Iwona Kwiatkowska, et al. Cancers (Basel). 2021 Jun;13(11):2667. PMC8198784, F5
Possible Homo sapiens genes, matched automatically to the figure's text: GPR35, MTOR, TAM, STAT3
Possible Mus musculus genes, matched automatically to the figure's text: Gpr35, Mtor, Stat3

Caption: AhR—independent pro-tumorigenic activity of TRP metabolites. 3-HAA—3-hydroxyanthranilic acid; EMT—epithelial-to-mesenchymal transition; GPR35—G protein-coupled receptor 35; KYN—kynurenine; KYNA—kynurenic acid; mTOR—mechanistic target of rapamycin; NK cell—natural killer; PI3K—phosphatidylinositol 3 kinase; ROS—reactive oxygen species; STAT3—signal transducer and activator of transcription 3; TAMs—tumor associated macrophages; VEGF—vascular endothelial growth factor.
